Ortholog: endopolyphosphatase
KEGG ortholog K28936
Symbol: PPN2
EC: 3.6.1.10
